Organism: Homo sapiens
Source: CORUM
Cell line: cortical and hippocampal homogenate
Purification: pull down; western blot
Reference: PMID 29261717

Subunits (2):
- CHRNA7 (cholinergic receptor nicotinic alpha 7 subunit): Neuronal acetylcholine receptor subunit alpha-7
- GRIN1 (glutamate ionotropic receptor NMDA type subunit 1): Glutamate receptor ionotropic, NMDA 1

Complex: CHRNA7-GRIN1 complex
Alpha7-nicotinic acetylcholine receptors (nAChRs) and N-methyl-D-aspartate receptors (NMDARs) are key mediators of central cholinergic and glutamatergic neurotransmission, respectively.
Synonyms: alpha7-nAChR-GluN1 complex; CHRNA7-NMDAR1 complex
Functions: NMDA glutamate receptor activity; synaptic transmission, cholinergic; synaptic transmission, glutamatergic
Disease: The ratios between GluN1/NMDAR1/NR1 and alpha7 levels in BGT pull-downs from cortical homogenates from Alzheimer's disease (AD) brains were significantly lower than those in pull-downs from non-AD controls, indicating a reduced degree of alpha7 nAChR/NMDAR complex formation in the diseased tissue. The observation that pretreatment with oligomeric amyloid-beta1-42 reduced GluN1/alpha7 ratios in BGT pull-downs from human cortical homogenate in a concentration-dependent manner provided a plausible molecular mechanism for this observed reduction.
Drugs: Both memantine and ketamine inhibit NMDARs by occupying the NMDAR's ion channel and occluding current flow. Both drugs are open channel blockers: when the channel is closed, the drugs have little or no ability to enter an unblocked channel or to unbind after blocking the channel. Both drugs exhibit voltage dependence, entering the channel more quickly, leaving the channel more slowly, and inhibiting more effectively as a cell's membrane potential is hyperpolarized (PMID: 25462293).
